EFCAB6: innate immunity interactions
Curated in InnateDB. Organism: Homo sapiens.

EFCAB6 interacts with EGR1 (physical association; EFCAB6 dna). chromatin immunoprecipitation assay, prostate cancer cell line, PMID 19032775